Tripodalsporormielones A–C, unprecedented cage-like polyketides with complex polyvdent bridged and fused ring systems
Tripodalsporormielones A–C, unprecedented cage-like polyketides with complex polyvdent bridged and fused ring systems. Guodong Chen, et al. Acta Pharm Sin B. 2021 Nov;11(11):3648-3654. PMC8642606, F7

Plausible biosynthetic pathway of tripodalsporormielones A–C (1–3).
